glucose and glucose-1-phosphate degradation (MetaCyc pathway; reactions matched in BKMS-react)

1. alpha-D-glucose 1-phosphate + H2O = D-glucose + phosphate
   enzyme: inorganic diphosphatase (EC 3.6.1.1) [Homo sapiens PPA2, PPA1, LHPP; Mus musculus Ppa2, Ppa1, Lhpp; Saccharomyces cerevisiae S288C PPA2, IPP1; Escherichia coli K-12 ppa; Arabidopsis thaliana PPA1, PPA2, PPA3, PPA4, PPA5, PPA6, PS2, At1g17710, TTM1, TTM2; Bacillus subtilis subsp. subtilis str. 168 ppaC, ppaX];  (EC 3.1.3); alkaline phosphatase (EC 3.1.3.1) [Homo sapiens ALPP, ALPI, ALPG, ALPL; Mus musculus Iap, Alpg, Alpl; Saccharomyces cerevisiae S288C PHO8; Escherichia coli K-12 phoA; Bacillus subtilis subsp. subtilis str. 168 phoB, phoA, phoD]; glucose-1-phosphatase (EC 3.1.3.10) [Escherichia coli K-12 agp, yihX]; fructose-bisphosphatase (EC 3.1.3.11) [Homo sapiens FBP1, FBP2; Mus musculus Fbp1, Fbp2; Saccharomyces cerevisiae S288C FBP1; Escherichia coli K-12 fbp, yggF, glpX; Arabidopsis thaliana CFBP1, CYFBP; Bacillus subtilis subsp. subtilis str. 168 fbp, glpX]; acid phosphatase (EC 3.1.3.2) [Homo sapiens ACP7, ACP5, ACP1, ACP2, ACP3; Mus musculus Acp7, Acp5, Acp1, Acp2, Acp3; Saccharomyces cerevisiae S288C PHO3, PHO5, PHO11, PHO12, DIA3, LTP1; Escherichia coli K-12 aphA; Arabidopsis thaliana PAP10, PAP11, PAP12, PAP13, PAP15, PAP17, PAP18, PAP19, PAP20, PAP21, PAP22, PAP23]; sugar-phosphatase (EC 3.1.3.23) [Escherichia coli K-12 hxpA, hxpB, ybiV, yidA, yigL; Bacillus subtilis subsp. subtilis str. 168 araL]; inositol-phosphate phosphatase (EC 3.1.3.25) [Homo sapiens IMPA1, IMPA2; Mus musculus Impa1, Impa2; Saccharomyces cerevisiae S288C INM1, INM2; Escherichia coli K-12 suhB; Arabidopsis thaliana HISN7, IMPL1, VTC4; Bacillus subtilis subsp. subtilis str. 168 suhB]; 4-phytase (EC 3.1.3.26); N-acylneuraminate-9-phosphatase (EC 3.1.3.29) [Homo sapiens NANP; Mus musculus Nanp]; sedoheptulose-bisphosphatase (EC 3.1.3.37) [Saccharomyces cerevisiae S288C SHB17; Arabidopsis thaliana At3g55800]; sugar-terminal-phosphatase (EC 3.1.3.58); 3-phytase (EC 3.1.3.8) [Bacillus subtilis subsp. subtilis str. 168 phy]; L-galactose 1-phosphate phosphatase (EC 3.1.3.93) [Arabidopsis thaliana HISN7, VTC4]; sucrose phosphorylase (EC 2.4.1.7)
   note: natural substrates
   ids: KEGG R00304,R00947; MetaCyc GLUCOSE-1-PHOSPHAT-RXN,RXN-17330; SABIO-RK 797,9953; BRENDA BR15935,BS141182,BS391234
2. alpha-D-glucose 1-phosphate = D-glucose 6-phosphate
   enzyme: phosphoglucosamine mutase (EC 5.4.2.10) [Escherichia coli K-12 glmM; Bacillus subtilis subsp. subtilis str. 168 glmM]; phosphoglucomutase (alpha-D-glucose-1,6-bisphosphate-dependent) (EC 5.4.2.2) [Homo sapiens PGM1, PGM2; Mus musculus Pgm1, Pgm2; Saccharomyces cerevisiae S288C PGM1, PGM2; Escherichia coli K-12 pgm; Arabidopsis thaliana At1g23190, At1g70730, PGMP; Bacillus subtilis subsp. subtilis str. 168 pgcA]; phosphoacetylglucosamine mutase (EC 5.4.2.3) [Homo sapiens PGM3; Mus musculus Pgm3; Saccharomyces cerevisiae S288C PCM1; Arabidopsis thaliana DRT101]; phosphoglucomutase (glucose-cofactor) (EC 5.4.2.5); phosphomannomutase (EC 5.4.2.8) [Homo sapiens PMM1, PMM2; Mus musculus Pmm1, Pmm2; Saccharomyces cerevisiae S288C SEC53; Escherichia coli K-12 manB; Arabidopsis thaliana PMM]
   note: natural substrates
   ids: KEGG R08639; MetaCyc PHOSPHOGLUCMUT-RXN,RXN-16999; SABIO-RK 12817,7674; BRENDA BR18,BS1162
3. D-glucose + ubiquinone = D-glucono-1,5-lactone + ubiquinol
   enzyme: glucose 1-dehydrogenase (PQQ, quinone) (EC 1.1.5.2) [Escherichia coli K-12 gcd]; glucose 1-dehydrogenase (FAD, quinone) (EC 1.1.5.9)
   note: natural substrates
   ids: KEGG R06620; MetaCyc RXN0-6373; BRENDA BR47599,BS370875,BS439425
4. ATP + alpha-D-glucose = ADP + D-glucose 6-phosphate
   enzyme: glucokinase (EC 2.7.1.2) [Saccharomyces cerevisiae S288C EMI2, GLK1; Escherichia coli K-12 glk; Bacillus subtilis subsp. subtilis str. 168 glcK]; fructokinase (EC 2.7.1.4) [Escherichia coli K-12 mak; Arabidopsis thaliana At2g31390, At1g06030, At1g06020, At3g59480, At4g10260, At1g66430, At5g51830, At1g50390; Bacillus subtilis subsp. subtilis str. 168 gmuE]; allose kinase (EC 2.7.1.55) [Escherichia coli K-12 alsK]; N-acetylglucosamine kinase (EC 2.7.1.59) [Homo sapiens NAGK; Mus musculus Nagk; Saccharomyces cerevisiae S288C NGK1; Escherichia coli K-12 nagK]; N-acylmannosamine kinase (EC 2.7.1.60) [Homo sapiens GNE, NAGK; Mus musculus Gne, Nagk; Escherichia coli K-12 nanK]; glucose-6-phosphatase (EC 3.1.3.9) [Homo sapiens G6PC1, G6PC2, G6PC3; Mus musculus G6pc1, G6pc2, G6pc3]; hexokinase (EC 2.7.1.1) [Homo sapiens HKDC1, HK1, HK2, HK3, GCK; Mus musculus Hkdc1, Hk1, Hk2, Hk3, Gck; Saccharomyces cerevisiae S288C HXK1, HXK2; Arabidopsis thaliana HXK1, HXK2, HXK3, At3g20040, At1g47840, At4g37840]
   note: natural substrates
   ids: KEGG R00299; MetaCyc GLUCOKIN-RXN; SABIO-RK 6915,793,9175; BRENDA BR47759,BS452237
5. D-glucono-1,5-lactone + H2O = D-gluconate
   enzyme: gluconolactonase (EC 3.1.1.17) [Homo sapiens RGN; Mus musculus Rgn]; dihydrocoumarin hydrolase (EC 3.1.1.35)
   note: natural substrates
   ids: KEGG R01519; MetaCyc GLUCONOLACT-RXN; BRENDA BR10647
Gene names in square brackets are Swiss-Prot proteins with that EC number.